Category: Cytolytic granule
Organism: Homo sapiens
Source: UniProt location, location

Members (7):
CALR, GZMB, GZMH, PRF1, SERPINB1, SRGN, TIAL1